Pathway: KDO(2)-lipid A biosynthesis
Organism: Haemophilus influenzae (strain ATCC 51907 / DSM 11121 / KW20 / Rd)

Class: Glycolipid biosynthesis

Sub-pathway: KDO(2)-lipid A from CMP-3-deoxy-D-manno-octulosonate and lipid IV(A)
Step 3 of 4: Lipid A biosynthesis acyltransferase, gene lpxL (HI_1527), UniProt P45239, EC 2.3.1.241
  an alpha-Kdo-(2->4)-alpha-Kdo-(2->6)-lipid IVA + a fatty acyl-[ACP] = an alpha-Kdo-(2->4)-alpha-Kdo-(2->6)-(acyl)-lipid IVA + holo-[ACP] [RHEA:69396]
  Location: Cell inner membrane; Single-pass membrane protein
  Function: Catalyzes the transfer of an acyl chain from an acyl-[acyl-carrier-protein] (ACP) to a Kdo(2)-lipid IV(A) to form a Kdo(2)-(acyl)-lipid IV(A).
  Evidence for the pathway: by sequence model
Step 4 of 4: Lipid A biosynthesis acyltransferase, gene lpxM (HI_0199), UniProt P44567, EC 2.3.1.243
  an alpha-Kdo-(2->4)-alpha-Kdo-(2->6)-(acyl)-lipid IVA + a fatty acyl-[ACP] = an alpha-Kdo-(2->4)-alpha-Kdo-(2->6)-lipid A + holo-[ACP] [RHEA:69400]
  Location: Cell inner membrane; Single-pass membrane protein
  Evidence for the pathway: by sequence model
